Organism: Homo sapiens
Source: HGNC, mainclass

Members (8):
BAZ1B, DDX21, DEK, ERCC6, MYBBP1A, MYO1C, SF3B1, SMARCA5

Category: B-WICH chromatin-remodelling complex subunits